EC 1.14.18.11: plant 4alpha-monomethylsterol monooxygenase (BRENDA)
MetaCyc pathways: 24-epi-campesterol, fucosterol, and clionasterol biosynthesis (diatoms); phytosterol biosynthesis (plants)

Protein in Arabidopsis thaliana: SMO2-2 (Q8VWZ8), SMO2-1 (Q9ZW22) (SMO2-2 (Q8VWZ8): isozyme SMO2-2; 2 distinct enzyme families exist with 3 and 2 isozymes belonging to them, respectively; SMO2-1 (Q9ZW22): isozyme SMO2-1; 2 distinct enzyme families exist with 3 and 2 isozymes belonging to them, respectively) [Darnet 2004]; SMO2-1 (Q9ZW22) [Darnet 2001]; studied in [Rahier 2011]
Natural substrates and products in Arabidopsis thaliana: conversion of cycloartenol into functional phytosterol requires the removal of 2 methyl groups at C4 by the enzymic complex including the sterol 4alpha-methyl oxidase SMO [Darnet 2004]
Substrates and products in Arabidopsis thaliana: 3beta-hydroxy-4beta-methyl-5alpha-cholest-7-ene-4alpha-carbaldehyde + a ferrocytochrome + O2 -> 3beta-hydroxy-4beta-methyl-5alpha-cholest-7-ene-4alpha-carboxylate + a ferricytochrome + H2O (step 3 of 3 of the overall reaction) [Darnet 2004]; 4,4-dimethyl-5alpha-cholest-7-en-3beta-ol + a ferrocytochrome + O2 -> 4beta-hydroxymethyl-4alpha-methyl-5alpha-cholest-7-en-3beta-ol + a ferricytochrome + H2O (step 1 of 3 of the overall reaction) [Darnet 2004]; 4beta-hydroxymethyl-4alpha-methyl-5alpha-cholest-7-en-3beta-ol + a ferrocytochrome + O2 -> 3beta-hydroxy-4beta-methyl-5alpha-cholest-7-ene-4alpha-carbaldehyde + a ferricytochrome + H2O (step 2 of 3 of the overall reaction) [Darnet 2004]; (3alpha,4alpha,5alpha,10alpha,13alpha,20S)-4-methyl-9,19-cycloergosta-7,24(28)-dien-3-ol + 6 ferrocytochrome b5 + 3 O2 + 6 H+ => (3alpha,4alpha,5alpha,10alpha,13alpha,20S)-3-hydroxy-9,19-cycloergosta-7,24(28)-diene-4-carboxylic acid + 6 ferricytochrome b5 + 4 H2O [Rahier 2011]; (3alpha,4alpha,5alpha,10alpha,13alpha,20S)-4-methylcholest-7-en-3-ol + 6 ferrocytochrome b5 + 3 O2 + 6 H+ => (3alpha,4alpha,5alpha,10alpha,13alpha,20S)-3-hydroxycholest-7-ene-4-carboxylic acid + 6 ferricytochrome b5 + 4 H2O [Rahier 2011]; 24-ethylidenelophenol + 6 ferrocytochrome b5 + 3 O2 + 6 H+ -> 3beta,4alpha,5alpha-3-hydroxystigmasta-7,24(28)-diene-4-carboxylate + 6 ferricytochrome b5 + 4 H2O [Rahier 2011]; 24-methylidenelophenol + 6 ferrocytochrome b5 + 3 O2 + 6 H+ => 3beta-hydroxyergosta-7,24(241)-dien-4alpha-carboxylate + 6 ferricytochrome b5 + 4 H2O [Rahier 2011]
Cofactors in Arabidopsis thaliana: NAD(P)H [Darnet 2004]
Metals and ions in Arabidopsis thaliana: Iron (non-heme iron) [Darnet 2004]
Inhibitors (-) in Arabidopsis thaliana: stigmastan-3beta,5alpha,6alpha-triol [Rahier 2011]
Function in Arabidopsis thaliana: metabolism (enzyme expression in a yeast erg25 ergosterol auxotroph, lacking sterol-4alpha-methyl oxidase activity, restores growth and endogenous ergosterol synthesis) [Darnet 2001]; malfunction (when silencing the enzyme, an important accumulation of 4alpha-methyl-DELTA7-sterols is found, with no change in the levels of 4,4-dimethylsterols) [Rahier 2011]; metabolism (the enzyme is involved in the removal of the second C4-methyl group of phytosterol precursors) [Rahier 2011]
Subunits in Arabidopsis thaliana: enzyme possesses 3 His-rich motifs common for membrane-bound non-heme iron oxygenases [Darnet 2004]
Cloning in Arabidopsis thaliana: DNA and amino acid sequence determination and analysis, expression in enzyme-lacking Saccharomyces cerevisiae strain erg25 [Darnet 2004]; expressed in Saccharomyces cerevisiae erg25 ergosterol auxotroph strain [Darnet 2001]; expressed in Nicotiana benthamiana [Rahier 2011]
Names used in Arabidopsis thaliana: 4alpha-methyl oxidase [Darnet 2004]; SMO2-1 [Darnet 2004]; SMO2-2 [Darnet 2004]; SMO2 [Darnet 2001, Rahier 2011]; 4alpha-methyl-DELTA7-sterol-4alpha-methyl-oxidase [Rahier 2011]; 4alpha-methylsterol-4alpha-methyl-oxidase [Rahier 2011]

Protein in Zea mays: variety LG11 [Rahier 1997]; studied in [Pascal 1993]
Substrates and products in Zea mays: 24-ethylidenelophenol + 6 ferrocytochrome b5 + 3 O2 + 6 H+ -> 3beta,4alpha,5alpha-3-hydroxystigmasta-7,24(28)-diene-4-carboxylate + 6 ferricytochrome b5 + 4 H2O [Rahier 1997]; 24-ethylidenelophenol + 6 ferrocytochrome b5 + 3 O2 + 6 H+ => (3beta,4alpha,5alpha,24Z)-3-hydroxystigmasta-7,24(28)-diene-4-carboxylic acid + 6 ferricytochrome b5 + 4 H2O [Pascal 1993]; 24-ethylidenelophenol + NAD(P)H + O2 + H+ -> ? (100% activity) [Pascal 1993]; 24-methylidenelophenol + NAD(P)H + H+ -> ? (59% activity compared to 24-ethylidenelophenol) [Pascal 1993]; 24zeta(241)-dihydrocycloeucalenol + NAD(P)H + H+ -> ? (10% activity compared to 24-ethylidenelophenol) [Pascal 1993]; cycloeucalenol + NAD(P)H + H+ -> ? (10% activity compared to 24-ethylidenelophenol) [Pascal 1993]; lophenol + NAD(P)H + H+ -> ? (38% activity compared to 24-ethylidenelophenol) [Pascal 1993]; no activity with cyclobranol, cycloartenol, 24-methylenelanosterol, lanosterol, 24(25)-dihydrolanosterol, parkeol, 4,4-dimethyl-7,22-ergostadienol, beta-amyrine, 4alpha,14alpha,dimethyl-5alpha-cholesta-7-en-3beta-ol, obtusifoliol, 24zeta(241)-dihydroobtusifoliol, 29-norlanosterol, 24(25)-dihydro-29-norlanosterol, 4alpha-dimethyl-5alpha-cholestanol, 4alpha,14alpha,24zeta-trimethyl-5alpha-cholesta-9(11)-en-3beta-ol, and 4beta-24zeta(241)-dihydrocycloeucalenol [Pascal 1993]
Cofactors in Zea mays: cytochrome b5 [Rahier 1997]; NADPH [Rahier 1997]; NADH (required) [Pascal 1993]; NADPH (required) [Pascal 1993]
Inhibitors (-) in Zea mays: cyanide [Rahier 1997, Pascal 1993]; cytochrome c [Rahier 1997, Pascal 1993]; menadione (34% residual activity at 0.05 mM) [Pascal 1993]; not inhibited by N3-, CO (saturated), LAB 170250F, and tetcyclacis [Pascal 1993]; orthophenanthroline (47% residual activity at 1 mM) [Pascal 1993]; stigmastan-3beta,5alpha,6alpha-triol (effectively inhibited by stigmastan-3beta,5alpha,6alpha-triol) [Pascal 1993]
IC50 in Zea mays: 0.035 mM for cytochrome c (using 24-ethylidenelophenol as substrate, at 30°C, pH not specified in the publication) [Pascal 1993]; 0.05 mM for cyanide (using 24-ethylidenelophenol as substrate, at 30°C, pH not specified in the publication) [Pascal 1993]
Localisation in Zea mays: microsome [Rahier 1997, Pascal 1993]
Names used in Zea mays: 4alpha-methylsterol-4alpha-methyl-oxidase [Rahier 1997]; 4alpha-MSO [Rahier 1997]; 4alpha-methyl oxidase [Pascal 1993]; 4alpha-methylsterol C4 oxidase [Pascal 1993]

Protein in Nicotiana benthamiana: Q5J954 (isozyme SMO2; 2 isozymes SMO1 and SMO2) [Darnet 2004]
Natural substrates and products in Nicotiana benthamiana: conversion of cycloartenol into functional phytosterol requires the removal of 2 methyl groups at C4 by the enzymic complex including the sterol 4alpha-methyl oxidase SMO, sterol spectrum in wild-type and transgenic gene-silenced plants, accumulation of 4alpha-methyl-DELTA7-sterols, overview [Darnet 2004]
Substrates and products in Nicotiana benthamiana: 3beta-hydroxy-4beta-methyl-5alpha-cholest-7-ene-4alpha-carbaldehyde + a ferrocytochrome + O2 -> 3beta-hydroxy-4beta-methyl-5alpha-cholest-7-ene-4alpha-carboxylate + a ferricytochrome + H2O (step 3 of 3 of the overall reaction) [Darnet 2004]; 4,4-dimethyl-5alpha-cholest-7-en-3beta-ol + a ferrocytochrome + O2 -> 4beta-hydroxymethyl-4alpha-methyl-5alpha-cholest-7-en-3beta-ol + a ferricytochrome + H2O (step 1 of 3 of the overall reaction) [Darnet 2004]; 4beta-hydroxymethyl-4alpha-methyl-5alpha-cholest-7-en-3beta-ol + a ferrocytochrome + O2 -> 3beta-hydroxy-4beta-methyl-5alpha-cholest-7-ene-4alpha-carbaldehyde + a ferricytochrome + H2O (step 2 of 3 of the overall reaction) [Darnet 2004]
Cofactors in Nicotiana benthamiana: NAD(P)H [Darnet 2004]
Metals and ions in Nicotiana benthamiana: Iron (non-heme iron) [Darnet 2004]
Variants in Nicotiana benthamiana: virus-iduced gene silencing approach for reduction of enzyme expression, sterol analysis of transgenic plants [Darnet 2004]
Subunits in Nicotiana benthamiana: enzyme possesses 3 His-rich motifs common for membrane-bound non-heme iron oxygenases [Darnet 2004]
Cloning in Nicotiana benthamiana: DNA and amino acid sequence determination and analysis, in vitro transcription [Darnet 2004]
Names used in Nicotiana benthamiana: 4alpha-methyl oxidase [Darnet 2004]; SMO2 [Darnet 2004]

Protein in Nicotiana tabacum: Q6YAU6 (isozyme SMO2; cv BY2, isozymes SMO1 and SMO2) [Darnet 2004]
Natural substrates and products in Nicotiana tabacum: conversion of cycloartenol into functional phytosterol requires the removal of 2 methyl groups at C4 by the enzymic complex including the sterol 4alpha-methyl oxidase SMO [Darnet 2004]
Substrates and products in Nicotiana tabacum: 3beta-hydroxy-4beta-methyl-5alpha-cholest-7-ene-4alpha-carbaldehyde + a ferrocytochrome + O2 -> 3beta-hydroxy-4beta-methyl-5alpha-cholest-7-ene-4alpha-carboxylate + a ferricytochrome + H2O (step 3 of 3 of the overall reaction) [Darnet 2004]; 4,4-dimethyl-5alpha-cholest-7-en-3beta-ol + a ferrocytochrome + O2 -> 4beta-hydroxymethyl-4alpha-methyl-5alpha-cholest-7-en-3beta-ol + a ferricytochrome + H2O (step 1 of 3 of the overall reaction) [Darnet 2004]; 4beta-hydroxymethyl-4alpha-methyl-5alpha-cholest-7-en-3beta-ol + a ferrocytochrome + O2 -> 3beta-hydroxy-4beta-methyl-5alpha-cholest-7-ene-4alpha-carbaldehyde + a ferricytochrome + H2O (step 2 of 3 of the overall reaction) [Darnet 2004]
Cofactors in Nicotiana tabacum: NAD(P)H [Darnet 2004]
Metals and ions in Nicotiana tabacum: Iron (non-heme iron) [Darnet 2004]
Subunits in Nicotiana tabacum: enzyme possesses 3 His-rich motifs common for membrane-bound non-heme iron oxygenases [Darnet 2004]
Cloning in Nicotiana tabacum: DNA and amino acid sequence determination and analysis [Darnet 2004]
Names used in Nicotiana tabacum: 4alpha-methyl oxidase [Darnet 2004]; SMO2 [Darnet 2004]

Protein in Periploca sepium: studied in [Zhang 2017]
Source tissue in Periploca sepium: callus [Zhang 2017]; leaf [Zhang 2017]; root [Zhang 2017]
Names used in Periploca sepium: SMO2 [Zhang 2017]; sterol-4alpha-methyl oxidase 2 [Zhang 2017]

Protein in Calotropis procera: studied in [Ramadan 2019]
Natural substrates and products in Calotropis procera: 24-ethylidenelophenol + 6 ferrocytochrome b5 + 3 O2 + 6 H+ -> 3beta,4alpha,5alpha-3-hydroxystigmasta-7,24(28)-diene-4-carboxylate + 6 ferricytochrome b5 + 4 H2O [Ramadan 2019]; 24-methylidenelophenol + 6 ferrocytochrome b5 + 3 O2 + 6 H+ -> 3beta-hydroxyergosta-7,24(241)-diene-4alpha-carboxylate + 6 ferricytochrome b5 + 4 H2O [Ramadan 2019]
Cofactors in Calotropis procera: cytochrome b5 [Ramadan 2019]
Names used in Calotropis procera: methylsterol monooxygenase 2 [Ramadan 2019]; SMO2 [Ramadan 2019]

References:
[Darnet 2004] Darnet, S.; Rahier, A. Plant sterol biosynthesis: identification of two distinct families of sterol 4alpha-methyl oxidases (2004), Biochem. J., 378, 889-898.
[Rahier 1997] Rahier, A.; Smith, M.; Taton, M. The role of cytochrome b5, in 4alpha-methyl-oxidation and C5(6) desaturation of plant sterol precursors (1997), Biochem. Biophys. Res. Commun., 236, 434-437 .
[Darnet 2001] Darnet, S.; Bard, M.; Rahier, A. Functional identification of sterol-4alpha-methyl oxidase cDNAs from Arabidopsis thaliana by complementation of a yeast erg25 mutant lacking sterol-4alpha-methyl oxidation (2001), FEBS Lett., 508, 39-43 .
[Zhang 2017] Zhang, J.; Li, X.; Lu, F.; Wang, S.; An, Y.; Su, X.; Li, X.; Ma, L.; Han, G. De novo sequencing and transcriptome analysis reveal key genes regulating steroid metabolism in leaves, roots, adventitious roots and calli of Periploca sepium Bunge (2017), Front. Plant Sci., 8, 594.
[Pascal 1993] Pascal, S.; Taton, M.; Rahier, A. Plant sterol biosynthesis. Identification and characterization of two distinct microsomal oxidative enzymatic systems involved in sterol C4-demethylation (1993), J. Biol. Chem., 268, 11639-11654 .
[Ramadan 2019] Ramadan, A.; Azeiz, A.; Baabad, S.; Hassanein, S.; Gadalla, N.; Hassan, S.; Algandaby, M.; Bakr, S.; Khan, T.; Abouseadaa, H.; Ali, H.; Al-Ghamdi, A.; Osman, G.; Edris, S.; Eissa, H.; Bahieldin, A. Control of beta-sitosterol biosynthesis under light and watering in desert plant Calotropis procera (2019), Steroids, 141, 1-8 .
[Rahier 2011] Rahier, A. Dissecting the sterol C-4 demethylation process in higher plants. From structures and genes to catalytic mechanism (2011), Steroids, 76, 340-352 .